CIDEC (Homo sapiens): relations recorded in Comparative Toxicogenomics Database
Gene-to-gene relations here were derived automatically, often by joining two papers through a shared chemical. They need not mean that one gene acts on the other.

CIDEC controls consumption of fatty acid [PMID 18702959].
CIDEC has its expression controlled by BMP4 [PMID 34480604]; EGF [PMID 34480604]; FGF1 [PMID 34480604]; FGF2 [PMID 34480604]; FGF9 [PMID 34480604]; HGF [PMID 34480604]; INHBA [PMID 34480604]; INS [PMID 23086663, 28628672]; NR1I2 [PMID 22790967]; PPARG [PMID 16197558]; TF [PMID 34323617]; TNF [PMID 30547786]; WNT3A [PMID 34480604].
CIDEC is affected by (R)-pantothenic acid [PMID 34323617]; 1-chloro-2,4-dinitrobenzene [PMID 17374397]; 2,3,7,8-tetrachlorodibenzodioxine [PMID 19770486, 20106945, 26159488, 32109520]; 3-isobutyl-1-methyl-7H-xanthine [PMID 23086663, 28628672, 34323617]; 4,4'-sulfonyldiphenol [PMID 25470364, 27685785]; 4-(ethoxymethylene)-2-phenyloxazol-5-one [PMID 17374397]; Aflatoxin B2 alpha [PMID 30157460]; CHIR 99021 [PMID 34480604]; L-ascorbic acid [PMID 34480604]; L-ascorbic acid 2-phosphate [PMID 34480604]; N-nitrosodimethylamine [PMID 17547211]; Rosiglitazone [PMID 11916924, 17148569, 19201733, 22173916, 23086663, 29787037]; Thyroxine [PMID 34323617]; Tungsten carbide [PMID 18078969]; XAV939 [PMID 34480604]; aflatoxin B1 [PMID 30157460]; arotinoid acid [PMID 34480604]; benzo[a]pyrene [PMID 20106945, 21632981]; biotin [PMID 34323617]; bisphenol A [PMID 17989879, 27685785, 32156529]; ciglitazone [PMID 16197558]; cisplatin [PMID 27392435]; cobalt atom [PMID 18078969]; cortisol [PMID 34480604]; cyclosporin A [PMID 19770486, 20106945, 27989131].
CIDEC is affected by dexamethasone [PMID 19853017, 23086663, 25047013, 28628672, 34323617]; dibutylstannane [PMID 29787037]; endosulfan [PMID 26159488]; hexadecanoic acid [PMID 30547786]; indometacin [PMID 23086663, 28628672]; methyl methanesulfonate [PMID 23649840]; nickel atom [PMID 25583101]; nickel sulfate [PMID 16780908, 17374397]; oleic acid [PMID 30547786]; paracetamol [PMID 29067470]; perfluorooctane-1-sulfonic acid [PMID 33772556]; perfluorooctanoic acid [PMID 27153767, 28049043, 30711707, 33772556]; quercetin [PMID 21632981]; quinoxyfen [PMID 34323617]; tributylstannane [PMID 23322813, 29787037]; triflumizole [PMID 23086663]; triphenyl phosphate [PMID 28934090]; tris(2-butoxyethyl) phosphate [PMID 29024780]; troglitazone [PMID 12732648, 25572481, 25669987]; valproic acid [PMID 29154799].